Regulon: cg3202 regulon
Species: Corynebacterium glutamicum ATCC 13032
Database: CoryneRegNet 7

Repressed targets (10):
Operon starting at cg1580
  - argJ (cg1581): experimental, PMID 17483938
  - argD (cg1583): experimental, PMID 17483938
  - argF (cg1584): experimental, PMID 17483938
  - argR (cg1585): experimental, PMID 17483938
  - argC (cg1580): experimental, PMID 17483938
  - argB (cg1582): experimental, PMID 17483938, 21115700
Operon starting at cg1586
  - argG (cg1586): experimental, PMID 17483938
  - argH (cg1588): experimental, PMID 17483938
- gdh (cg2280): site gccaggttatataaccagtc, experimental, PMID 17483938
- cg3202: predicted, PMID 17483938
